D-ribose degradation in Clostridium tetani (strain Massachusetts / E88)

Class: Carbohydrate metabolism

Sub-pathway: D-ribose 5-phosphate from beta-D-ribopyranose
Step 1 of 2: D-ribose pyranase, gene rbsD (CTC_02351), UniProt Q891M0, EC 5.4.99.62
  beta-D-ribopyranose = beta-D-ribofuranose [RHEA:25432]
  Location: Cytoplasm
  Evidence for the pathway: by sequence model
